B3GALNT1 (Homo sapiens): relations recorded in KEGG
The pairs below are inferred automatically from reactions and complexes. Any citations are for those, not for the pair itself.

B3GALNT1 catalyses a step that follows the step catalysed by B3GLCT; B4GALT5; ENTPD3; EXTL3; GBGT1; GCNT3; GCNT4; GXYLT1; GYS2; LFNG; MGAT5B; OGT; PLOD3; PNPT1; POGLUT1; POMGNT1.
B3GALNT1 catalyses a step that precedes the step catalysed by AK3; B3GLCT; ENTPD3; ENTPD5; EXTL3; GBGT1 [PMID 10506200, 10993897, 12023287, 23255552]; GCNT3; GCNT4; GXYLT1; LFNG; MGAT5B; OGT; PLOD3; PNPT1; POGLUT1; POMGNT1.